Organism: Rattus norvegicus
Source: CORUM
Cell line: mature hippocampal neurons
Purification: coimmunoprecipitation
Reference: PMID 15924861

Subunits (4):
- Dlg4 (discs large MAGUK scaffold protein 4): Disks large homolog 4
- Grin1 (glutamate ionotropic receptor NMDA type subunit 1): Glutamate receptor ionotropic, NMDA 1
- Grin2a (glutamate ionotropic receptor NMDA type subunit 2A): Glutamate receptor ionotropic, NMDA 2A
- Grin2b (glutamate ionotropic receptor NMDA type subunit 2B): Glutamate receptor ionotropic, NMDA 2B

Complex: NMDA receptor complex (NR2A, NR2B, NR1, PSD-95)
The authors analyse the links between NMDAR subtypes, Ras-ERK signaling, and AMPAR trafficking. They find that NR2A and NR2B have antagonistic actions on Ras-ERK activation and AMPAR distribution in mature neurons. NR2A-NMDARs promote, whereas NR2B-NMDARs inhibit, the surface expression of GluR1 - primarily by regulating GluR1 surface insertion.
Functions: intracellular protein transport; protein targeting; protein transport; ion channel activity; small GTPase mediated signal transduction; glutamate receptor signaling pathway; signaling; response to stimulus; plasma membrane
